LINC02018 (Homo sapiens): relations recorded in Comparative Toxicogenomics Database

LINC02018 is affected by aflatoxin B1 [PMID 30157460]; benzo[a]pyrene [PMID 32234424].